MNXR100360: Hydrolysis of Prolylglycine in the small intestine for cellular uptake

Reaction: L-proline + glycine = glycyl-L-proline + H2O
Mass and charge balanced.
EC numbers: 3.4.13.18 (cytosol non-specific dipeptidase); 3.4.13.9 (Xaa-Pro dipeptidase)

The same reaction in each source database:
- BiGG GLYPROPRO1c (Hydrolysis of Prolylglycine in the small intestine for cellular uptake): Glycine + L-Proline = H2O H2O + Glycylproline
- MetaCyc RXN0-6988: glycyl-L-proline + H2O => glycine + L-proline
- Rhea 36459: glycyl-L-proline + H2O = L-proline + glycine
- SABIO-RK 12810: H2O + Gly-Pro = Glycine + Proline
- ModelSEED rxn18042 (RXN0-6988.c): H2O + gly-pro = Glycine + L-Proline
- VMH GLYPROPRO1c: Water + Glycylproline => Glycine + L-proline
